Reaction: H+ + NADPH + O2 + Quinine <-> H2O + NADP+ + 3-Hydroxyquinine (SABIO-RK)

Canis familiaris: quinine 3-monooxygenase (EC 1.14.14.55). Source: The In Vitro Hepatic Metabolism of Quinine in Mice, Rats and Dogs: Comparison with Human Liver Microsomes (PMID 9399990).
  H+ + O2 + NADPH + Quinine => NADP+ + H2O + 3-Hydroxyquinine; tissue liver; inhibited by Primaquine, Tetracycline, Doxycycline; pH 7.4, 37 °C; IC50(Tetracycline) 0.000119 M, Vmax/Km(Quinine) 9.333e-05 ± 3e-05 l g^-1 s^-1, concentration(Quinine) 5e-07 to 0.0006 M, concentration(Tetracycline) 0 to 0.0002 M, Km(3-Hydroxyquinine) 0.000138 ± 2.2e-05 M, IC50(Primaquine) 4.05e-05 M, concentration(Primaquine) 0 to 0.0002 M, IC50(Doxycycline) 6.4e-05 M, Vmax 1.283e-08 ± 4.333e-09 mol s^-1 g^-1, concentration(Doxycycline) 0 to 0.0002 M
Homo sapiens: quinine 3-monooxygenase (EC 1.14.14.55), CYP3A4 (P08684). Source: The In Vitro Hepatic Metabolism of Quinine in Mice, Rats and Dogs: Comparison with Human Liver Microsomes (PMID 9399990).
  O2 + NADPH + Quinine + H+ => 3-Hydroxyquinine + H2O + NADP+; tissue liver; inhibited by Tetracycline, Doxycycline, Primaquine; pH 7.4, 37 °C; concentration(Doxycycline) 0 to 0.0002 M, Vmax 2.183e-08 ± 7.333e-09 mol s^-1 g^-1, Km(Quinine) 0.000105 ± 1.8e-05 M, concentration(Primaquine) 0 to 0.0002 M, concentration(Quinine) 5e-07 to 0.0006 M, Vmax/Km(Quinine) 0.0002117 ± 7.833e-05 l g^-1 s^-1, IC50(Primaquine) 1.94e-05 M, concentration(Tetracycline) 0 to 0.0002 M, IC50(Tetracycline) 3.26e-05 M, IC50(Doxycycline) 1.64e-05 M
Mus musculus: quinine 3-monooxygenase (EC 1.14.14.55). Source: The In Vitro Hepatic Metabolism of Quinine in Mice, Rats and Dogs: Comparison with Human Liver Microsomes (PMID 9399990).
  H+ + Quinine + NADPH + O2 => 3-Hydroxyquinine + NADP+ + H2O; tissue liver; pH 7.4, 37 °C; Vmax 6.667e-10 ± 1.117e-08 mol s^-1 g^-1, Vmax/Km(Quinine) 0.0004317 l g^-1 s^-1, Vmax 2.3e-08 mol s^-1 g^-1, Km(Quinine) 5.34e-05 M, Vmax/Km(Quinine) 0.0008333 ± 0.00038 l g^-1 s^-1, concentration(Quinine) 5e-07 to 0.0006 M, Km(Quinine) 7e-07 M
  O2 + H+ + Quinine + NADPH => 3-Hydroxyquinine + NADP+ + H2O; tissue liver; pH 7.4, 37 °C; Km(Quinine) 0.0002152 M, Vmax 3.183e-08 mol s^-1 g^-1, Vmax/Km(Quinine) 0.0003967 l g^-1 s^-1, concentration(Quinine) 5e-07 to 0.0006 M, Vmax 2.5e-09 mol s^-1 g^-1, Vmax/Km(Quinine) 0.0001483 l g^-1 s^-1, Km(Quinine) 6.2e-06 M
  NADPH + H+ + Quinine + O2 => NADP+ + 3-Hydroxyquinine + H2O; tissue liver; pH 7.4, 37 °C; concentration(Quinine) 5e-07 to 0.0006 M, Vmax/Km(Quinine) 0.0004317 l g^-1 s^-1, Vmax/Km(Quinine) 0.0008333 l g^-1 s^-1, Km(Quinine) 5.34e-05 M, Vmax 6.667e-10 mol s^-1 g^-1, Km(Quinine) 7e-07 M, Vmax 2.3e-08 mol s^-1 g^-1
  O2 + H+ + Quinine + NADPH => NADP+ + 3-Hydroxyquinine + H2O; tissue liver; pH 7.4, 37 °C; concentration(Quinine) 5e-07 to 0.0006 M, Vmax/Km(Quinine) 0.00095 l g^-1 s^-1, Km(Quinine) 0.0001182 M, Vmax 3.5e-09 mol s^-1 g^-1, Vmax 2.35e-08 mol s^-1 g^-1, Vmax/Km(Quinine) 0.0001983 l g^-1 s^-1, Km(Quinine) 3.7e-06 M
  H+ + O2 + NADPH + Quinine => NADP+ + 3-Hydroxyquinine + H2O; tissue liver; pH 7.4, 37 °C; Vmax/Km(Quinine) 0.001325 l g^-1 s^-1, Km(Quinine) 9.2e-06 M, Vmax 2.783e-08 mol s^-1 g^-1, Vmax 1.217e-08 mol s^-1 g^-1, Km(Quinine) 6.87e-05 M, concentration(Quinine) 5e-07 to 0.0006 M, Vmax/Km(Quinine) 0.000405 l g^-1 s^-1
Rattus norvegicus: quinine 3-monooxygenase (EC 1.14.14.55). Source: The In Vitro Hepatic Metabolism of Quinine in Mice, Rats and Dogs: Comparison with Human Liver Microsomes (PMID 9399990).
  Quinine + H+ + O2 + NADPH => H2O + NADP+ + 3-Hydroxyquinine; tissue liver; inhibited by Chloroquine, Primaquine, Doxycycline, Tetracycline; pH 7.4, 37 °C; Vmax/Km(Quinine) 0.001438 ± 0.0001867 l g^-1 s^-1, concentration(Quinine) 5e-07 to 0.0006 M, IC50(Doxycycline) 6.24e-05 M, concentration(Chloroquine) 0 to 0.0002 M, Vmax 3.233e-08 ± 4.167e-09 mol s^-1 g^-1, concentration(Tetracycline) 0 to 0.0002 M, IC50(Chloroquine) 4.72e-05 M, IC50(Tetracycline) 0.0001177 M, Km(Quinine) 2.27e-05 ± 3.9e-06 M, concentration(Primaquine) 0 to 0.0002 M, IC50(Primaquine) 3.75e-05 M, concentration(Doxycycline) 0 to 0.0002 M